4-methylbenzenethiol
Homo sapiens, Comparative Toxicogenomics Database, MeSH C540257

Interactions in context:
- 4-methylbenzenethiol inhibits the reaction [Metribolone results in increased activity of AR protein] (PMID 18324785)
- [S-Adenosylmethionine analog co-treated with TPMT protein] results in increased methylation of 4-methylbenzenethiol (PMID 20196537)
- [S-Adenosylmethionine co-treated with TPMT protein] results in increased methylation of 4-methylbenzenethiol (PMID 20196537)
